Compound: (+)-7-Isojasmonic acid
KEGG compound C16317

## Properties
Formula: C12H18O3
Exact mass: 210.1256
Mol weight: 210.27

## Reactions
(+)-7-Isojasmonic acid CoA + H2O <=> CoA + (+)-7-Isojasmonic acid (R07902, EC 3.2.1.-)

## Pathways
alpha-Linolenic acid metabolism (map00592)
Metabolic pathways (map01100)
Biosynthesis of secondary metabolites (map01110)

## Modules
Jasmonic acid biosynthesis (M00113)

## Classification
Lipids > FA  Fatty acyls > FA02 Octadecanoids > FA0202 Jasmonic acids

## Cross-references
PubChem: 47205625
ChEBI: 18435
LIPIDMAPS: LMFA02020003
KNApSAcK: C00000446
J-GLOBAL: J128.620J
